Candidate Homo sapiens genes, from OCR of the figure and alias matching: PIF1, DET1, NFYC, TNFSF14

Caption: Light signaling controls the abundance of chromatin modifiers and the homeostasis of histone marks. (A) Light signaling modulates the sub-cellular partitioning of HDA15, a histone deacetylase that tends to relocate to the nucleus in response to light. In darkness, low amounts of HDA15 retained in the nucleus could target specific light-induced genes through physical association with PIF3. Under light conditions the bulk of HDA15 proteins locate in the nucleus and can associate with NF-YC and HY5. (B) The availability of chromatin remodeler subunits is influenced by light conditions. PICKLE and BRAHMA are abundant in darkness whereas BAF60 is expressed and stabilized under light where it may antagonize PIF4 activity. Direct interactions with key TFs of the light-signaling pathway have been demonstrated for PICKLE (with HY5 and PIF3) and for BRAHMA (with PIF1). (C) The co-transcriptional H2Bub histone mark is more abundant over most genes in light than dark-grown seedlings. The C3D complex associates to non-acetylated histone H2B and controls the stability of a de-ubiquitination module (DUBm), notably through targeted ubiquitin-mediated proteolytic degradation in darkness. Modulation of H2Bub homeostasis over the epigenome may be related to dampened RNA Pol II activity in cotyledon nuclei in darkness.
Paper: Plant Chromatin Catches the Sun. Clara Bourbousse, et al. Front Plant Sci. 2019;10:1728. PMC6992579, F3
Pathway figure: Light signaling controls the abundance of chromatin modifiers and the homeostasis of histone marks
